MNXR117624: reaction in the MetaNetX namespace

Reaction: an interphotoreceptor retinoid-binding protein (MNXM11901) + a rhodopsin (MNXM734353) + H2O (WATER) = an 11-cis-retinal-[interphotoreceptor retinoid-binding protein] (MNXM12880) + an apo-rhodopsin Rh1 (MNXM726497)
Not balanced or not checked.

The same reaction in each source database:
- MetaCyc RXN-12546: an 11-cis-retinal-[interphotoreceptor retinoid-binding protein] + an apo-rhodopsin => a rhodopsin + an interphotoreceptor retinoid-binding protein + H2O + H+
